D-Mannose 6-phosphate = D-Fructose 6-phosphate ( Fructose and Mannose metabolism )
Source: INOH, through Pathway Commons. Organism: Homo sapiens.
Pathway Commons derived these pairs by rule from the database's reactions. Any PMIDs belong to those reactions, and may not test the pair. Where INOH names a whole class, such as kinases, every member is listed, tested or not.

Network:
- Each of D-Fructose 6-phosphate, D-Mannose 6-phosphate is consumed under control of MPI.
- D-Fructose 6-phosphate is used to produce D-Mannose 6-phosphate.
- D-Mannose 6-phosphate is used to produce D-Fructose 6-phosphate.
- MPI controls production of D-Fructose 6-phosphate, D-Mannose 6-phosphate.

Genes (1): MPI
Small molecules (2): D-Fructose 6-phosphate; D-Mannose 6-phosphate